Empagliflozin reduces high glucose-induced oxidative stress and miR-21-dependent TRAF3IP2 induction and RECK suppression, and inhibits human renal proximal tubular epithelial cell migration and epithelial-tomesenchymal transition
Empagliflozin reduces high glucose-induced oxidative stress and miR-21-dependent TRAF3IP2 induction and RECK suppression, and inhibits human renal proximal tubular epithelial cell migration and epithelial-tomesenchymal transition. Nitin A. Das, et al. Cell Signal. ;68:109506-109506. PMC7493965, Fig. 10

Schema showing the signal transduction pathway involved in high glucose (HG)-induced HK-2 cell proinflammatory response, epithelial-to-mesenchymal transition (EMT) and migration, and those molecules or events targeted by EMPA (indicated by green arrowheads). HG and AGE/RAGE induce oxidative stress as evidenced by increased generation of superoxide and hydrogen peroxide, oxidative stress-dependent TRAF3IP2 upregulation, and TRAF3IP2-dependent NF-κB and p38 MAPK activation, proinflammatory cytokine and miR-21 induction. Further, miR-21 suppresses RECK (and TIMP3) leading to activation of MMP2 that promotes EMT and cell migration that is further exacerbated by the proinflammatory response (indicated by a dashed line). We hypothesize that the illustrated signal transduction pathway leading to high glucose-induced oxidative stress, TRAF3IP2 induction, inflammation, MMP activation and RECK suppression contribute, in part, to progression of diabetic kidney disease. Similar to HG, its metabolite AGE also induces TRAF3IP2, but suppresses RECK. Importantly, EMPA has therapeutic potential in diabetic kidney disease by preventing HG and AGE-induced TRAF3IP2 expression and RECK suppression.

Candidate Homo sapiens genes, from OCR of the figure and alias matching: TRAF3IP2, IL1B, RECK, TIMP3, MMP2
